EC 1.4.3.2: L-amino-acid oxidase (BRENDA) (part 4 of 9)

Franca, S.C.; Kashima, S.; Roberto, P.G.; Marins, M.; Ticli, F.K.; Pereira, J.O.; Astolfi-Filho, S.; Stabeli, R.G.; Magro, A.J.; Fontes, M.R.; Sampaio, S.V.; Soares, A.M. Molecular approaches for structural characterization of Bothrops L-amino acid oxidases with antiprotozoal activity: cDNA cloning, comparative sequence analysis, and molecular modeling (2007), Biochem. Biophys. Res. Commun., 355, 302-306.
Organisms: Bothrops jararacussu, Bothrops moojeni
Protein: Q6TGQ9 [Bothrops jararacussu]; Q6TGQ8 [Bothrops moojeni]
Cofactors: FAD [Bothrops moojeni, Bothrops jararacussu]
Inhibitors (-): catalase inhibits dose-dependent parasite killing [Bothrops jararacussu, Bothrops moojeni]
Source tissue: venom [Bothrops moojeni, Bothrops jararacussu]; venom gland [Bothrops moojeni, Bothrops jararacussu]
Molecular weight: 53780 Da (sequence analysis) [Bothrops moojeni]; 54760 Da (sequence analysis) [Bothrops jararacussu]
pI: 5.63 (estimated) [Bothrops jararacussu]; 5.8 (estimated) [Bothrops moojeni]
Purification: by molecular exclusion, ion exchange and hydrophobic chromatography [Bothrops moojeni, Bothrops jararacussu]
Application: drug development (purified LAAO-I exhibits antiprotozoal activities which are demonstrated to be hydrogen-peroxide mediated. Exposure of promastigotes of Leishmania sp. results in dose-dependent parasite killing. LAAOs are interesting multifunctional enzymes, not only for a better understanding of the ophidian envenomation mechanism, but also due to their biotechnological potential as model for therapeutic agents) [Bothrops moojeni, Bothrops jararacussu]
Names used: LAAO-I [Bothrops moojeni, Bothrops jararacussu]

Sant'Ana, C.D.; Menaldo, D.L.; Costa, T.R.; Godoy, H.; Muller, V.D.; Aquino, V.H.; Albuquerque, S.; Sampaio, S.V.; Monteiro, M.C.; Stabeli, R.G.; Soares, A.M. Antiviral and antiparasite properties of an L-amino acid oxidase from the snake Bothrops jararaca: cloning and identification of a complete cDNA sequence (2008), Biochem. Pharmacol., 76, 279-288.
Organisms: Bothrops jararaca
Inhibitors (-): antiparasite effects are inhibited by catalase
Source tissue: venom
Subunits: monomer (1 * 60000, SDS-PAGE)
Molecular weight: 54770 Da (sequence analysis); 60000 Da (1 * 60000, SDS-PAGE)
pI: 5.7 (isoelectric focusing)
Purification: three chromatographic steps
Application: medicine (antiviral (Dengue virus) and antiprotozoal (trypanocidal and leishmanicide) activities)
Names used: LAAO-I

Kitani, Y.; Kikuchi, N.; Zhang, G.; Ishizaki, S.; Shimakura, K.; Shiomi, K.; Nagashima, Y. Antibacterial action of L-amino acid oxidase from the skin mucus of rockfish Sebastes schlegelii (2008), Comp. Biochem. Physiol. B Biochem. Mol. Biol., 149, 394-400.
Organisms: Sebastes schlegelii
Activators (+): antibacterial activity of SSAP results from the generation of H2O2
Inhibitors (-): antibacterial activity of SSAP is completely abolished by addition of catalase
Source tissue: skin (mucus)
Application: potent and effective activity of SSAP against waterborne virulent pathogens. Shows antibacterial activity, acts selectively on Gram-negative bacteria. SSAP inhibits potently the growth of Aeromonas salmonicida, Photobacterium damselae subsp. piscicida and Vibrio parahaemolyticus with a minimum inhibitory concentration of 0.078, 0.16 and 0.63 microg/mL, respectively. Bacteria binding activity may be involved in the bacterial cell selectivity of SSAP. Treatments with SSAP induce cell surface damage to Aeromonas salmonicida, remarkable elongation of Photobacterium damselae subsp. piscicida bodies and pores into Vibrio parahaemolyticus cells
Names used: LAO; Sebastes schlegelii antibacterial protein; SSAP

Samel, M.; Tonismaegi, K.; Roennholm, G.; Vija, H.; Siigur, J.; Kalkkinen, N.; Siigur, E. L-Amino acid oxidase from Naja naja oxiana venom (2008), Comp. Biochem. Physiol. B Biochem. Mol. Biol., 149, 572-580.
Organisms: Naja oxiana
Substrates and products: L-arginine + H2O + O2 -> 2-oxo-5-guanidinovaleric acid + NH3 + H2O2 (good substrate); L-leucine + H2O + O2 -> 4-methyl-2-oxopentanoic acid + NH3 + H2O2 (good substrate); L-methionine + H2O + O2 -> 4-methylsulfanyl-2-oxobutanoate + NH3 + H2O2 (good substrate); L-phenylalanine + H2O + O2 -> phenylpyruvate + NH3 + H2O2 (good substrate); L-tryptophan + H2O + O2 -> 3-indole-2-oxopropanoate + NH3 + H2O2 (good substrate); L-histidine, L-glutaminic acid, L-tyrosine, L-isoleucine, L-glutamine and L-lysine are poor substrates
Inhibitors (-): the antibacterial and anti-aggregating activity of LAAO is abolished by catalase
KM: 0.051 mM for L-phenylalanine; 0.147 mM for L-tryptophan; 0.75 mM for L-leucine; 0.885 mM for L-methionine
kcat: 17.18 s-1 for L-phenylalanine; 47.98 s-1 for L-leucine; 66.26 s-1 for L-methionine; 81.04 s-1 for L-tryptophan
Specific activity: 0.24 µmol/min/mg (activity against L-lysine); 0.38 µmol/min/mg (activity against L-glutamine); 0.5 µmol/min/mg (activity against L-isoleucine); 0.67 µmol/min/mg (activity against L-tyrosine); 0.81 µmol/min/mg (activity against L-glutaminic acid); 1.19 µmol/min/mg (activity against L-histidine); 5.75 µmol/min/mg (activity against L-arginine); 8.75 µmol/min/mg (activity against L-tryptophan); 9.38 µmol/min/mg (activity against L-phenylalanine); 15 µmol/min/mg (activity against L-leucine); 21 µmol/min/mg (activity against L-methionine)
Source tissue: venom
Subunits: dimer (gel filtration); monomer (1 * 57000, SDS-PAGE)
Molecular weight: 57000 Da (1 * 57000, SDS-PAGE); 110000 Da (gel filtration)
pI: 8 (isoelectric focusing)
Thermal stability: -70 °C (the enzyme is stable at low temperatures (-20°C, -70°C) for one week and completely loses its activity after heating at 70°C for 10 min)
Storage: 4°C, several months
Purification: by gel filtration, ion exchange chromatography, 100fold purified
Application: the enzyme has antibacterial activity inhibiting the growth of Gram-positive (Bacillus subtilis) and Gram-negative (Escherichia coli) bacteria. LAAO dose-dependently inhibits ADP- or collagen-induced platelet aggregation with IC50 of 0.094 micromol and 0.036 micromol, respectively
Names used: LAAO

Mandal, S.; Bhattacharyya, D. Two L-amino acid oxidase isoenzymes from Russells viper (Daboia russelli russelli) venom with different mechanisms of inhibition by substrate analogs (2008), FEBS J., 275, 2078-2095.
Organisms: Daboia russelii russelii
Substrates and products: L-isoleucine + H2O + O2 -> 3-methyl-2-oxopentanoic acid + NH3 + H2O2; L-leucine + H2O + O2 -> 4-methyl-2-oxopentanoic acid + NH3 + H2O2; L-methionine + H2O + O2 -> 4-methylsulfanyl-2-oxobutanoate + NH3 + H2O2; L-phenylalanine + H2O + O2 -> phenylpyruvate + NH3 + H2O2 (maximum catalytic efficiency for both isoforms); L-tryptophan + H2O + O2 -> 3-indole-2-oxopropanoate + NH3 + H2O2; L-tyrosine + H2O + O2 -> p-hydroxyphenylpyruvate + NH3 + H2O2
Cofactors: FAD
Inhibitors (-): 2-aminobenzoic acid (three and two binding sites in isoforms L1 and L2, respectively); initial uncompetitive inhibition of L1 followed by mixed inhibition at higher concentrations suggesting the existence of two different inhibitor-binding sites distinct from the substrate-binding site. In the case of L2, initial linear competitive inhibition followed by mixed inhibition suggesting the existence of two nonoverlapping inhibitor-binding sites, one of which is the substrate-binding site; N-acetyl-L-tryptophan amide (inhibition of both isoforms L1 and L2); N-acetyltryptophan (inhibition of both isoforms L1 and L2)
Ki: 0.01189 mM for 2-aminobenzoic acid (isoform L2, free enzyme); 0.02544 mM for 2-aminobenzoic acid (isoform L2, enzyme-substrate complex); 0.0935 mM for N-acetyltryptophan (isoform L1, enzyme-substrate complex); 0.1146 mM for N-acetyltryptophan (isoform L2, free enzyme); 0.1275 mM for N-acetyltryptophan (isoform L1, free enzyme); 0.2001 mM for N-acetyltryptophan (isoform L2, enzyme-substrate complex); 0.3788 mM for N-acetyl-L-tryptophan amide (isoform L2, free enzyme); 0.3846 mM for N-acetyl-L-tryptophan amide (isoform L1, enzyme-substrate complexe); 0.5916 mM for N-acetyl-L-tryptophan amide (isoform L1, free enzyme); 0.7448 mM for N-acetyl-L-tryptophan amide (isoform L2, enzyme-substrate complex)
KM: 0.00144 mM for L-isoleucine (isoform L1); 0.00189 mM for L-isoleucine (isoform L2); 0.0493 mM for L-phenylalanine (isoform L2); 0.052 mM for L-tyrosine (isoform L1); 0.0665 mM for L-phenylalanine (isoform L1); 0.211 mM for L-tryptophan (isoform L1); 0.223 mM for L-methionine (isoform L2); 0.235 mM for L-tryptophan (isoform L2); 0.297 mM for L-methionine (isoform L1); 0.538 mM for L-tyrosine (isoform L2); 0.6 mM for L-leucine (isoform L2); 0.75 mM for L-leucine (isoform L1)
Specific activity: 6.94 µmol/min/mg (isoform L2); 8.96 µmol/min/mg (isoform L1)
Source tissue: venom
Subunits: monomer (1 * 60000-63000, purified isoforms L1 and L2, size exclusion HPLC and SDS-PAGE)
pH stability: 6.5-8.8 (both isoforms retain 100% activity, drastic inactivation above and below this range)
Thermal stability: 50 °C (both isoforms are stable up to 50°C but are sharply inactivated above 60°C)
Purification: gel filtration followed by ion exchange chromatography, to homogeneity
Names used: LAAO

Kitani, Y.; Mori, T.; Nagai, H.; Toyooka, K.; Ishizaki, S.; Shimakura, K.; Shiomi, K.; Nagashima, Y. Gene expression and distribution of antibacterial L-amino acid oxidase in the rockfish Sebastes schlegeli (2007), Fish Shellfish Immunol., 23, 1178-1186.
Organisms: Sebastes schlegelii
Substrates and products: L-lysine + H2O + O2 -> 6-amino-2-oxohexanoic acid + NH3 + H2O2
Inhibitors (-): antibacterial activities are completely abolished by catalase
Source tissue: gill (dominantly expressed); kidney (weakly expressed); no expression in muscle, stomach, intestine, liver and spleen; ovary (weakly expressed); skin (mucus, dominantly expressed. Quantity of SSAP mRNA in skin varies among individuals, ranging from 1.1 to 13.9 nanog/microg total RNA, although no relationship is found between the size of fish and gene expression)
Subunits: monomer (1 * 53000, SDS-PAGE)
Molecular weight: 53000 Da (Western blotting)
Purification: gel filtration
Application: SSAP is predominantly synthesized in skin and gill and probably functions as an antibacterial LAO in both tissues. It shows antibacterial activity against Photobacterium damselae subsp. piscicida
Names used: LAO; SSAP

Stabeli, R.G.; SantAna, C.D.; Ribeiro, P.H.; Costa, T.R.; Ticli, F.K.; Pires, M.G.; Nomizo, A.; Albuquerque, S.; Malta-Neto, N.R.; Marins, M.; Sampaio, S.V.; Soares, A.M. Cytotoxic L-amino acid oxidase from Bothrops moojeni: biochemical and functional characterization (2007), Int. J. Biol. Macromol., 41, 132-140.
Organisms: Bothrops moojeni
Substrates and products: glycine + H2O + O2 -> ? + NH3 + H2O2; L-alanine + H2O + O2 -> 2-oxopropanoic acid + NH3 + H2O2; L-arginine + H2O + O2 -> 2-oxo-5-guanidinovaleric acid + NH3 + H2O2; L-glutamic acid + H2O + O2 -> 2-oxoglutarate + NH3 + H2O2; L-histidine + H2O + O2 -> 3-(1H-imidazol-4-yl)-2-oxopropionic acid + NH3 + H2O2; L-isoleucine + H2O + O2 -> 3-methyl-2-oxopentanoic acid + NH3 + H2O2 (high catalytic activity); L-leucine + H2O + O2 -> 4-methyl-2-oxopentanoic acid + NH3 + H2O2 (high affinity for the substrate); L-lysine + H2O + O2 -> 6-amino-2-oxohexanoic acid + NH3 + H2O2; L-methionine + H2O + O2 -> 4-methylsulfanyl-2-oxobutanoate + NH3 + H2O2 (high affinity for the substrate); L-norleucine + H2O + O2 -> 2-oxohexanoate + NH3 + H2O2 (high catalytic activity); L-phenylalanine + H2O + O2 -> phenylpyruvate + NH3 + H2O2 (high affinity for the substrate); L-proline + H2O + O2 -> ? + NH3 + H2O2; L-serine + H2O + O2 -> 2-oxo-3-hydroxypropionic acid + NH3 + H2O2; L-threonine + H2O + O2 -> 2-oxo-3-hydroxybutanoic acid + NH3 + H2O2; L-tryptophan + H2O + O2 -> 3-indole-2-oxopropanoate + NH3 + H2O2 (high affinity for the substrate); L-tyrosine + H2O + O2 -> p-hydroxyphenylpyruvate + NH3 + H2O2 (high affinity for the substrate); L-valine + H2O + O2 -> 2-oxoisovalerate + NH3 + H2O2
Activators (+): the glycosylation site of the enzyme is not important for structural delineation of the active site
Inhibitors (-): is inactivated by freezing or low pH. Bactericidal, antitumoral, trypanocidal, edematogenic, platelet-aggregating activities, and apoptotic DNA fragmentation in HL-60 cells are inhibited by catalase
Specific activity: 5 µmol/min/mg (with glycine or L-lysine as substrate); 10 µmol/min/mg (with L-glutamine as substrate); 35 µmol/min/mg (with L-serine as substrate); 37.8 µmol/min/mg; 40 µmol/min/mg (with L-threonine or L-proline as substrate); 90 µmol/min/mg (with L-arginine as substrate); 140 µmol/min/mg (with L-histidine as substrate); 230 µmol/min/mg (with L-alanine as substrate); 430 µmol/min/mg (with L-valine as substrate); 435 µmol/min/mg (with L-isoleucine as substrate); 460 µmol/min/mg (with L-methionine as substrate); 480 µmol/min/mg (with L-leucine as substrate); 487.7 µmol/min/mg (12.9fold purified); 585 µmol/min/mg (with L-tryptophan as substrate); 635 µmol/min/mg (with L-tyrosine as substrate); 665 µmol/min/mg (with L-phenylalanine as substrate)
Source tissue: venom
Subunits: homodimer (2 * 64889, mass spectrometry, 1 * 66000, SDS-PAGE)
Molecular weight: 64889 Da (2 * 64889, mass spectrometry, 1 * 66000, SDS-PAGE); 66000 Da (2 * 64889, mass spectrometry, 1 * 66000, SDS-PAGE); 130800 Da (mass spectrometry)
pI: 4.7 (isoelectric focusing)
pH stability: 4 (at a pH below 4, enzymatic activity is completely lost)
Thermal stability: 4 °C (at temperatures lower than 4°C, enzymatic activity is completely lost)
Purification: by ion-exchange chromatography and gel filtration, 12.9fold
Application: medicine (LAAO-I exhibited bactericidal, antitumoral, trypanocidal, edematogenic, and platelet-aggregating activities. It induces typical apoptotic DNA fragmentation in HL-60 cells. Potential use of LAAO-I as a therapeutic agent for treatment of diseases in which induction of H2O2 production can be beneficial)
Names used: LAAO-I

Tong, H.; Chen, W.; Shi, W.; Qi, F.; Dong, X. SO-LAAO, a novel L-amino acid oxidase that enables Streptococcus oligofermentans to outcompete Streptococcus mutans by generating H2O2 from peptone (2008), J. Bacteriol., 190, 4716-4721.
Organisms: Streptococcus cristatus
Substrates and products: L-arginine + H2O + O2 -> 2-oxo-5-guanidinovaleric acid + NH3 + H2O2; L-asparagine + H2O + O2 -> alpha-ketosuccinamic acid + NH3 + H2O2; L-aspartic acid + H2O + O2 -> oxaloacetate + NH3 + H2O2; L-glutamine + H2O + O2 -> 5-amino-2,5-dioxopentanoate + NH3 + H2O2; L-isoleucine + H2O + O2 -> alpha-keto-beta-methyl-pentanoic acid + NH3 + H2O2; L-lysine + H2O + O2 -> 6-amino-2-oxohexanoic acid + NH3 + H2O2; L-tryptophan + H2O + O2 -> 3-indole-2-oxopropanoate + NH3 + H2O2; does not catalyze N-acetyL-L-cysteine and cis-4-hydroxyl-L-proline oxidation
Activators (+): peptone up-regulates expression of the aaoSo gene
Variants: an aaoSo mutant loses H2O2 formation from L-amino acids. Inhibition by Streptococcus oligofermentans of Streptococcus mutans in a peptone-rich mixed-species biofilm is greatly reduced
Subunits: x * 43000, SDS-PAGE
Molecular weight: 43000 Da (x * 43000, SDS-PAGE)
Cloning: overexpressed in Escherichia coli BL21(DE3)pLysS
Purification: by immobilized metal ion affinity chromatography
Application: LAAO contributes to competitive edge of Streptococcus oligofermentans over Streptococcus mutans in mixed-species biofilm with peptone
Names used: LAAO

Zhang, L.; Wei, L.J. ACTX-8, a cytotoxic L-amino acid oxidase isolated from Agkistrodon acutus snake venom, induces apoptosis in Hela cervical cancer cells (2007), Life Sci., 80, 1189-1197.
Organisms: Deinagkistrodon acutus
Source tissue: venom
Application: medicine (induces apoptosis in Hela cervical cancer cells in a concentration- and time-dependent manner. Caspase activation and PARP cleavage are involved in ACTX-8-induced apoptosis. ACTX-8 activates a mitochondrial pathway of apoptosis, which is regulated by Bcl-2 family members. Reactive oxygen species generated by ACTX-8 are involved in apoptosis. Translocation of Bax and Bad from the cytosol into mitochondria in ACTX-8-treated cells)
Names used: ACTX-8

Nuutinen, J.; Timonen, S. Identification of nitrogen mineralization enzymes, L-amino acid oxidases, from the ectomycorrhizal fungi Hebeloma spp. and Laccaria bicolor (2008), Mycol. Res., 112, 1453-1464.
Organisms: Crotalus atrox, Hebeloma cylindrosporum, Hebeloma cylindrosporum CBS 558.96, Laccaria bicolor, Laccaria bicolor S238N, Hebeloma sp.
Protein: strains SE5, F-NB01 , F-RS01, R-RS01 and SIV [Hebeloma sp.]
Substrates and products: L-histidine + H2O + O2 -> 3-(1H-imidazol-4-yl)-2-oxopropionic acid + NH3 + H2O2 [Hebeloma sp.]; L-leucine + H2O + O2 -> 4-methyl-2-oxopentanoic acid + NH3 + H2O2 [Crotalus atrox, Laccaria bicolor, Hebeloma cylindrosporum, Hebeloma sp., Laccaria bicolor S238N, Hebeloma cylindrosporum CBS 558.96]; L-lysine + H2O + O2 -> 6-amino-2-oxohexanoic acid + NH3 + H2O2 [Laccaria bicolor, Hebeloma sp., Laccaria bicolor S238N]; L-methionine + H2O + O2 -> 4-methylsulfanyl-2-oxobutanoate + NH3 + H2O2 [Laccaria bicolor, Hebeloma sp., Laccaria bicolor S238N]; L-phenylalanine + H2O + O2 -> phenylpyruvate + NH3 + H2O2 [Crotalus atrox, Laccaria bicolor, Hebeloma cylindrosporum, Hebeloma sp., Laccaria bicolor S238N, Hebeloma cylindrosporum CBS 558.96]; no cleavage of D-phenylalanine and L-aspartic acid [Crotalus atrox, Laccaria bicolor, Hebeloma cylindrosporum, Hebeloma sp., Laccaria bicolor S238N, Hebeloma cylindrosporum CBS 558.96]
Activators (+): activities are the highest in mycelia grown in nitrogen-rich conditions [Hebeloma sp.]
KM: 2.2 mM for L-phenylalanine (strain SE5) [Hebeloma sp.]; 5 mM for L-phenylalanine (strain F-NB01) [Hebeloma sp.]
Source tissue: mycelium [Hebeloma sp.]; venom [Crotalus atrox]
pH optimum: 8 [Laccaria bicolor, Hebeloma cylindrosporum, Hebeloma sp.]
pH range: 6-10 [Hebeloma sp.]
Storage: -80°C, at least 3 years [Hebeloma sp.]
Application: LAO is a potential candidate for a mechanism that catalyses nitrogen mineralization from amino acids at the ecosystem level [Laccaria bicolor, Hebeloma cylindrosporum, Hebeloma sp.]
Names used: LAO [Crotalus atrox, Laccaria bicolor, Hebeloma cylindrosporum, Hebeloma sp.]

Zhang, L.; Wu, W.T. Isolation and characterization of ACTX-6: a cytotoxic L-amino acid oxidase from Agkistrodon acutus snake venom (2008), Nat. Prod. Res., 22, 554-563.
Organisms: Deinagkistrodon acutus
Substrates and products: L-leucine + H2O + O2 -> 4-methyl-2-oxopentanoic acid + NH3 + H2O2 (one of the best substrates); L-methionine + H2O + O2 -> 4-methylsulfanyl-2-oxobutanoate + NH3 + H2O2 (one of the best substrates); L-phenylalanine + H2O + O2 -> phenylpyruvate + NH3 + H2O2 (one of the best substrates); L-tryptophan + H2O + O2 -> 3-indole-2-oxopropanoate + NH3 + H2O2 (one of the best substrates)
Source tissue: venom
Subunits: homodimer (SDS-PAGE)
Molecular weight: 96000 Da (gel filtration, mass spectrometry)
Purification: by gel filtration
Application: drug development (ACTX-6 demonstrates cytotoxicity in vitro and can inhibit tumor growth in vivo. It can markedly increase accumulation of sub-G1 phase, which suggests that this enzyme can induce apoptosis. ACTX-6 is a potential substance to develop into an antitumor drug)
Names used: ACTX-6; LAAO

Wei, X.L.; Wei, J.F.; Li, T.; Qiao, L.Y.; Liu, Y.L.; Huang, T.; He, S.H. Purification, characterization and potent lung lesion activity of an L-amino acid oxidase from Agkistrodon blomhoffii ussurensis snake venom (2007), Toxicon, 50, 1126-1139.
Organisms: Gloydius ussuriensis
Substrates and products: L-alanine + H2O + O2 -> 2-oxopropanoic acid + NH3 + H2O2; L-arginine + H2O + O2 -> 2-oxo-5-guanidinovaleric acid + NH3 + H2O2; L-asparagine + H2O + O2 -> alpha-ketosuccinamic acid + NH3 + H2O2; L-histidine + H2O + O2 -> 3-(1H-imidazol-4-yl)-2-oxopropionic acid + NH3 + H2O2; L-isoleucine + H2O + O2 -> 3-methyl-2-oxopentanoic acid + NH3 + H2O2; L-leucine + H2O + O2 -> 4-methyl-2-oxopentanoic acid + NH3 + H2O2; L-lysine + H2O + O2 -> 6-amino-2-oxohexanoic acid + NH3 + H2O2; L-methionine + H2O + O2 -> 4-methylsulfanyl-2-oxobutanoate + NH3 + H2O2; L-phenylalanine + H2O + O2 -> phenylpyruvate + NH3 + H2O2; L-tryptophan + H2O + O2 -> 3-indole-2-oxopropanoate + NH3 + H2O2; L-tyrosine + H2O + O2 -> p-hydroxyphenylpyruvate + NH3 + H2O2; L-valine + H2O + O2 -> 2-oxoisovalerate + NH3 + H2O2; does not hydrolyze casein and synthetic substrates including N-benzoyl-L-arginine ethylester or N-benzoyl-L-arginine p-nitroanilide
KM: 0.11 mM for L-leucine; 0.27 mM for L-valine; 0.36 mM for L-asparagine; 0.88 mM for L-methionine; 0.97 mM for L-lysine; 1.57 mM for L-tyrosine; 2.3 mM for L-tryptophan; 2.33 mM for L-arginine; 4.02 mM for L-isoleucine; 4.28 mM for L-phenylalanine; 4.97 mM for L-histidine; 5.12 mM for L-alanine
kcat: 4.15 s-1 for L-histidine; 5.08 s-1 for L-valine; 5.26 s-1 for L-asparagine; 6.33 s-1 for L-isoleucine; 6.58 s-1 for L-tryptophan; 8.42 s-1 for L-tyrosine; 10.51 s-1 for L-lysine; 22.54 s-1 for L-arginine; 24.13 s-1 for L-methionine; 26.89 s-1 for L-alanine; 48.22 s-1 for L-leucine; 48.23 s-1 for L-phenylalanine
Specific activity: 1.56 µmol/min/mg (crude venom); 79.92 µmol/min/mg (51.3fold purified)
Source tissue: venom
Subunits: dimer (2 * 60000, SDS-PAGE under reducing conditions, 2 * 58000, SDS-PAGE under nonreducing conditions)
Molecular weight: 58000 Da (2 * 60000, SDS-PAGE under reducing conditions, 2 * 58000, SDS-PAGE under nonreducing conditions); 60000 Da (2 * 60000, SDS-PAGE under reducing conditions, 2 * 58000, SDS-PAGE under nonreducing conditions); 108800 Da (gel filtration)
pH optimum: 5.2
pH range: 4.4-9.6
Purification: by gel filtration followed by ion-exchange chromatography, 51.3fold
Application: medicine (LAO potently induces lesions in lungs and livers. LAO causes severe pneumorrhagia, pulmonary interstitial edema, fusion of pulmonary alveoli, cardiac interstitial edema and bleeding when being intravenously injected into BALB/c mice. Also induces liver cell necrosis and release of cytokines including IL-6, IL-12 and IL-2 from highly purified human peripheral blood monocytes and T cells, respectively. The ability of LAO will contribute to the understanding of the pathogenesis of snakebite wound)
Names used: LAO

Jin, Y.; Lee, W.H.; Zeng, L.; Zhang, Y. Molecular characterization of L-amino acid oxidase from king cobra venom (2007), Toxicon, 50, 479-489.
Organisms: Bungarus fasciatus, Bungarus multicinctus, Naja atra, Ophiophagus hannah
Protein: A8QL52 [Bungarus fasciatus]; A8QL51 [Bungarus multicinctus]; A8QL58 [Naja atra]; P81383 [Ophiophagus hannah]
Substrates and products: L-histidine + H2O + O2 -> 3-(1H-imidazol-4-yl)-2-oxopropionic acid + NH3 + H2O2 [Ophiophagus hannah]; L-isoleucine + H2O + O2 -> 3-methyl-2-oxopentanoic acid + NH3 + H2O2 [Ophiophagus hannah]; L-leucine + H2O + O2 -> 4-methyl-2-oxopentanoic acid + NH3 + H2O2 [Ophiophagus hannah]; L-lysine + H2O + O2 -> 6-amino-2-oxohexanoic acid + NH3 + H2O2 [Ophiophagus hannah]; L-methionine + H2O + O2 -> 4-methylsulfanyl-2-oxobutanoate + NH3 + H2O2 [Ophiophagus hannah]
KM: 0.7 mM for L-methionine [Ophiophagus hannah]; 2.2 mM for L-leucine [Ophiophagus hannah]; 2.3 mM for L-histidine [Ophiophagus hannah]; 2.6 mM for L-lysine [Ophiophagus hannah]; 2.9 mM for L-isoleucine [Ophiophagus hannah]
Source tissue: venom [Ophiophagus hannah, Bungarus fasciatus, Bungarus multicinctus, Naja atra]; venom gland [Ophiophagus hannah]
Subunits: monomer (1 * 64000, SDS-PAGE under non-reducing conditions, 1 * 67000, SDS-PAGE under reducing conditions, 1 * 53686, sequence analysis) [Ophiophagus hannah]
Molecular weight: 53686 Da (1 * 64000, SDS-PAGE under non-reducing conditions, 1 * 67000, SDS-PAGE under reducing conditions, 1 * 53686, sequence analysis) [Ophiophagus hannah]; 64000 Da (1 * 64000, SDS-PAGE under non-reducing conditions, 1 * 67000, SDS-PAGE under reducing conditions, 1 * 53686, sequence analysis) [Ophiophagus hannah]; 67000 Da (1 * 64000, SDS-PAGE under non-reducing conditions, 1 * 67000, SDS-PAGE under reducing conditions, 1 * 53686, sequence analysis) [Ophiophagus hannah]
Cloning: into pGEM-T vector [Ophiophagus hannah]
Purification: by gel filtration, ion-exchange and heparin chromatography, to homogeneity [Ophiophagus hannah]
Application: medicine (LAAO does not induce platelet aggregation, but it has potent inhibitory activity on platelet aggregation induced by ADP and U46619. It shows no effect on platelet aggregation induced by thrombin, mucetin, ristocetin and stejnulxin) [Ophiophagus hannah]
Names used: LAAO [Ophiophagus hannah, Bungarus fasciatus, Bungarus multicinctus, Naja atra]

Braga, M.D.; Martins, A.M.; Amora, D.N.; de Menezes, D.B.; Toyama, M.H.; Toyama, D.O.; Marangoni, S.; Alves, C.D.; Barbosa, P.S.; de Sousa Alves, R.; Fonteles, M.C.; Monteiro, H.S. Purification and biological effects of L-amino acid oxidase isolated from Bothrops insularis venom (2008), Toxicon, 51, 199-207.
Organisms: Bothrops insularis
Source tissue: venom
Molecular weight: 68000 Da (HPLC)
Storage: -40°C
Purification: by HPLC and sequence grade
Application: medicine (LAO decreases perfusion pressure, renal vascular resistance, glomerular filtration rate, sodium, potassium and chloride tubular reabsortion. Causes acute tubular necrosis foci)
Names used: LAO

Ande, S.R.; Fussi, H.; Knauer, H.; Murkovic, M.; Ghisla, S.; Froehlich, K.U.; Macheroux, P. Induction of apoptosis in yeast by L-amino acid oxidase from the Malayan pit viper Calloselasma rhodostoma (2008), Yeast, 25, 349-357.
Organisms: Calloselasma rhodostoma
Substrates and products: L-leucine + H2O + O2 -> 4-methyl-2-oxopentanoic acid + NH3 + H2O2
Inhibitors (-): catalase (1.5 micromol) at various concentrations of leucine does not completely inhibit cell death caused by LAAO (1.2 micromol) in leucine auxotrophic strain
Source tissue: venom
Application: LAAO causes cell death by induction of apoptosis in yeast. Lower concentrations of hydrogen peroxide accompanied by leucine deficiency may have a role in enhancing cell death in leucine auxotrophic yeast strain. LAAO interacts with the cell surface of yeast. Depletion of leucine from the medium by LAAO and the interaction of LAAO with yeast cells are shown to be the major factors responsible for cell demise in the presence of catalase
Names used: LAAO

Gau, A.E.; Heindl, A.; Nodop, A.; Kahmann, U.; Pistorius, E.K. L-amino acid oxidases with specificity for basic L-amino acids in cyanobacteria (2007), Z. Naturforsch. C, 62, 273-284.
Organisms: Gloeobacter violaceus PCC 7421, no activity in Anabaena variabilis ATCC 29413, no activity in Prochlorococcus marinus, no activity in Prochlorococcus marinus MED4, no activity in Prochlorococcus marinus MIT 9211, no activity in Prochlorococcus marinus MIT 9312, no activity in Prochlorococcus marinus MIT 9313, no activity in Prochlorococcus marinus NATL2A, no activity in Prochlorococcus marinus SS 120, no activity in Synechococcus sp., no activity in Synechococcus sp. CC9902, no activity in Synechococcus sp. JA-2-3B'a(2-13), no activity in Synechococcus sp. JA-3-3Ab, no activity in Synechococcus sp. RS9917, no activity in Synechococcus sp. WH 8102, no activity in Thermosynechococcus elongatus BP-1, Nostoc punctiforme PCC 73102, Nostoc sp. PCC 7120 = FACHB-418, Synechococcus cedrorum PCC 6908, Synechococcus elongatus PCC 7942 = FACHB-805, Synechococcus sp. CC9605, Synechococcus sp. WH 5701, Synechococcus sp. WH 7805, Synechocystis sp. PCC 6803, Trichodesmium erythraeum IMS101, Synechococcus elongatus PCC 6301
Protein: aoxA (P72346) [Synechococcus elongatus PCC 6301]
Substrates and products: L-arginine + H2O + O2 -> 2-oxo-5-guanidinovaleric acid + NH3 + H2O2 (best substrate, 100% substrate specificity) [Synechococcus elongatus PCC 7942 = FACHB-805, Synechococcus cedrorum PCC 6908, Synechococcus elongatus PCC 6301]; L-histidine + H2O + O2 -> 3-(1H-imidazol-4-yl)-2-oxopropionic acid + NH3 + H2O2 (poor substrate, less than 2% substrate specificity) [Synechococcus elongatus PCC 7942 = FACHB-805, Synechococcus cedrorum PCC 6908, Synechococcus elongatus PCC 6301]; L-lysine + H2O + O2 -> 6-amino-2-oxohexanoic acid + NH3 + H2O2 (73% substrate specificity) [Synechococcus elongatus PCC 6301]; L-lysine + H2O + O2 -> 6-amino-2-oxohexanoic acid + NH3 + H2O2 (81% substrate specificity) [Synechococcus cedrorum PCC 6908]; L-lysine + H2O + O2 -> 6-amino-2-oxohexanoic acid + NH3 + H2O2 (82% substrate specificity) [Synechococcus elongatus PCC 7942 = FACHB-805]; L-ornithine + H2O + O2 -> 2-oxo-5-aminopentanoate + NH3 + H2O2 (28% substrate specificity) [Synechococcus elongatus PCC 7942 = FACHB-805]; L-ornithine + H2O + O2 -> 2-oxo-5-aminopentanoate + NH3 + H2O2 (35% substrate specificity) [Synechococcus cedrorum PCC 6908]; L-ornithine + H2O + O2 -> 2-oxo-5-aminopentanoate + NH3 + H2O2 (46% substrate specificity) [Synechococcus elongatus PCC 6301]; high specificity for basic L-amino acids [Synechococcus elongatus PCC 7942 = FACHB-805, Synechococcus cedrorum PCC 6908, Synechococcus elongatus PCC 6301]
Cofactors: FAD [Synechococcus elongatus PCC 7942 = FACHB-805, Synechococcus cedrorum PCC 6908, Synechococcus elongatus PCC 6301]
Inhibitors (-): CaCl2 [Synechococcus cedrorum PCC 6908, Synechococcus elongatus PCC 6301, Synechococcus elongatus PCC 7942 = FACHB-805]
IC50: 1.1 mM for CaCl2 [Synechococcus elongatus PCC 7942 = FACHB-805, Synechococcus cedrorum PCC 6908]; 1.6 mM for CaCl2 [Synechococcus elongatus PCC 6301]
KM: 3 mM for L-arginine [Synechococcus elongatus PCC 7942 = FACHB-805]; 4 mM for L-arginine [Synechococcus cedrorum PCC 6908]; 5 mM for L-arginine [Synechococcus elongatus PCC 6301]
Localisation: periplasm [Synechococcus elongatus PCC 7942 = FACHB-805, Synechococcus cedrorum PCC 6908, Synechococcus elongatus PCC 6301]; soluble [Synechococcus elongatus PCC 7942 = FACHB-805, Synechococcus cedrorum PCC 6908, Synechococcus elongatus PCC 6301]; spheroplast [Synechococcus elongatus PCC 7942 = FACHB-805, Synechococcus cedrorum PCC 6908, Synechococcus elongatus PCC 6301]
Molecular weight: 54130 Da (sequence analysis) [Synechococcus elongatus PCC 6301]
pI: 8.52 [Synechococcus elongatus PCC 6301]
Cloning: into pUC19 and pSVB30 [Synechococcus elongatus PCC 6301]
Names used: L-Aox [Synechococcus elongatus PCC 7942 = FACHB-805, Synechocystis sp. PCC 6803, Nostoc sp. PCC 7120 = FACHB-418, Synechococcus sp. CC9605, Synechococcus sp. WH 5701, Synechococcus sp. WH 7805, Trichodesmium erythraeum IMS101, Gloeobacter violaceus PCC 7421, Nostoc punctiforme PCC 73102, Synechococcus cedrorum PCC 6908, Synechococcus elongatus PCC 6301]

Georgieva, D.; Kardas, A.; Buck, F.; Perbandt, M.; Betzel, C. Isolation, crystallization and preliminary X-ray diffraction analysis of L-amino-acid oxidase from Vipera ammodytes ammodytes venom (2008), Acta Crystallogr. Sect. F, 64, 918-921.
Organisms: Vipera ammodytes ammodytes
Natural substrates and products: an L-amino acid + H2O + O2; comment, then products: L-amino-acid oxidase catalyzes the oxidative deamination of a number of L-amino acids to their respective imino acids with concomitant hydrolysis to alpha-keto acids, together with the production of ammonia and hydrogen peroxide a 2-oxo-acid + NH3 + H2O2
Substrates and products: an L-amino acid + H2O + O2 L-amino-acid oxidase catalyzes the oxidative deamination of a number of L-amino acids to their respective imino acids with concomitant hydrolysis to alpha-keto acids, together with the production of ammonia and hydrogen peroxide; products: a 2-oxo-acid + NH3 + H2O2
Cofactors: FAD non-covalently bound
Localisation: extracellular venom
Source tissue: venom five LAAO isozymes
Subunits: x * 55000, LAAO I, SDS-PAGE; More peptide mapping by mass spectrometry
Molecular weight: 55000 x * 55000, LAAO I, SDS-PAGE
Crystal structure: native isozyme LAAO I from venom, sitting drop vapour-diffusion method, mixing of 0.001 ml of protein solution with 10 mg/ml protein with 0.001 ml of a precipitant solution consisting of 16% w/v PEG 3350 and 0.04 M zinc acetate against 1 ml of reservoir solution at 20°C for 2 days, X-ray diffraction structure determination and analysis at 2.6 A resolution
Purification: native isozymes from venom by 2times anion exchange chromatography and dialysis to homogeneity
Names used: LAAO
Organism: captured in northwest Bulgaria, five LAAO isozymes